Relations of Homo sapiens RGS2 in PhosphoSitePlus, through Pathway Commons

RGS2 has its phosphorylation controlled by PRKG1 [PMID 14608379, 24777815].